Regulatory mechanisms for Nrf2/HO-1 signaling pathway: Under normal conditions, Keap1 mediates the ubiquitination and proteasomal degradation of Nrf2 by binding to Nrf2 and interacting with the CUL3 ubiquitin ligase complex
The NRF-2/HO-1 Signaling Pathway: A Promising Therapeutic Target for Metabolic Dysfunction-Associated Steatotic Liver Disease. Na Li, et al. J Inflamm Res. 2024;17(NA). PMC11542495, F3

The regulatory mechanisms for Nrf2/HO-1 signaling pathway: Under normal conditions, Keap1 mediates the ubiquitination and proteasomal degradation of Nrf2 by binding to Nrf2 and interacting with the CUL3 ubiquitin ligase complex. Under oxidative stress conditions, the accumulation of ROS prompts Nrf2 to dissociate from Keap1 and translocate to the nucleus, activating the expression of antioxidant genes such as HO-1 and NQO1. HO-1 metabolizes free heme to produce bilirubin, iron, and carbon monoxide, thereby regulating the antioxidant response. However, excessive iron and oxidative stress can trigger lipid peroxidation and ferroptosis, leading to inflammatory responses. The expression of antioxidant genes can inhibit apoptosis by removing ROS. Additionally, GSK3β regulates the stability of Nrf2 through phosphorylation, while IDH mutations, associated with increased Nrf2 activity, can modulate the oxidative stress response via the NADPH/NADP+ pathway

Text mining of the figure suggests these Homo sapiens genes: CUL3, KEAP1, GPX4, MAF, JUN, NQO1
